RHEA:86435: tyramine N-feruloyltransferase

Enzyme classification: EC 2.3.1.110, tyramine N-feruloyltransferase
Equation: (E)-sinapoyl-CoA + tyramine = N-[(E)-sinapoyl]tyramine + CoA + H(+)
Left side:
- (E)-sinapoyl-CoA [sinapoyl-CoA(4−)]: CHEBI:57393; formula C32H42N7O20P3S, charge -4; SMILES COc1cc(/C=C/C(=O)SCCNC(=O)CCNC(=O)[C@H](O)C(C)(C)COP(=O)([O-])OP(=O)([O-])OC[C@H]2O[C@@H](n3cnc4c(N)ncnc43)[C@H](O)[C@@H]2OP(=O)([O-])[O-])cc(OC)c1O
- tyramine [tyraminium]: CHEBI:327995; formula C8H12NO, charge 1; SMILES [NH3+]CCc1ccc(O)cc1
Right side:
- N-[(E)-sinapoyl]tyramine [N-trans-sinapoyltyramine]: CHEBI:70105; formula C19H21NO5, charge 0
- CoA [coenzyme A(4−)]: CHEBI:57287; formula C21H32N7O16P3S, charge -4; SMILES CC(C)(COP(=O)([O-])OP(=O)([O-])OC[C@H]1O[C@@H](n2cnc3c(N)ncnc32)[C@H](O)[C@@H]1OP(=O)([O-])[O-])[C@@H](O)C(=O)NCCC(=O)NCCS
- H(+) [hydron]: CHEBI:15378; formula H, charge 1; SMILES [H+]
Status: approved, chemically balanced.
Cross-references: MetaCyc RXN-8714
Comment: Published in: Negrel J, Martin C. "The biosynthesis of feruloyltyramine in Nicotiana tabacum." Phytochemistry 23(12);2797-2801; 1984. DOI:10.1016/0031-9422(84)83018-6

Literature: PMID:9933628
